A glycan

Pathways:
Glycosphingolipid biosynthesis - ganglio series (map00604)

The glycan described above: N-Acetylgalactosaminyl GD1a
KEGG glycan G00168
Also called: GalNAc-GD1a; (Gal)2 (GalNAc)2 (Glc)1 (Neu5Ac)2 (Cer)1
